EC 5.3.1.7: mannose isomerase (BRENDA)
Reaction: D-mannose = D-fructose
Class: Isomerases > Intramolecular oxidoreductases > Interconverting aldoses and ketoses, and related compounds
Synonyms: D-Mannose isomerase, D-mannose ketol-isomerase, Fmi, Isomerase, mannose, yihS
KEGG pathways: Fructose and mannose metabolism

Protein in Escherichia coli: K12 [Stevens 1976, Stevens 1981]; studied in [Hu 2016]
Natural substrates and products in Escherichia coli: D-Mannose -> ? [Stevens 1976]
Substrates and products in Escherichia coli: D-Lyxose -> D-Xylulose [Stevens 1976]; D-Mannose -> D-Fructose [Stevens 1976, Stevens 1981, Hu 2016]; D-fructose <=> D-mannose [Hu 2016]
Inhibitors (-) in Escherichia coli: Cd2+ [Stevens 1976]; Cu2+ [Stevens 1976]; GSH (5 mM) [Stevens 1976]; Hg2+ [Stevens 1976]; KCl (0.2 M) [Stevens 1976]; NaCl (0.2 M) [Stevens 1976]; Zn2+ [Stevens 1976]
KM in Escherichia coli: 80 mM for D-mannose [Stevens 1976]; 300 mM for D-Lyxose [Stevens 1976]; 86.4 mM for D-mannose (pH 7.0, 45°C) [Hu 2016]; 203.7 mM for D-fructose (pH 7.0, 45°C) [Hu 2016]
kcat in Escherichia coli: 27.7 s-1 for D-fructose (pH 7.0, 45°C) [Hu 2016]; 40.9 s-1 for D-mannose (pH 7.0, 45°C) [Hu 2016]
kcat/KM in Escherichia coli: 0.136 mM-1 s-1 for D-fructose (pH 7.0, 45°C) [Hu 2016]; 0.473 mM-1 s-1 for D-mannose (pH 7.0, 45°C) [Hu 2016]
Subunits in Escherichia coli: tetramer (4 * 40000, SDS-PAGE) [Stevens 1981]; hexamer (6 * 45000, calculated from sequence, 6 * 45800, SDS-PAGE) [Hu 2016]
Molecular weight in Escherichia coli: 160000 Da (gel filtration) [Stevens 1976, Stevens 1981]; 40000 Da (4 * 40000, SDS-PAGE) [Stevens 1981]; 274500 Da (gel filtration) [Hu 2016]
pH optimum in Escherichia coli: 7-7.2 [Stevens 1976]; 7 [Hu 2016]
pH range in Escherichia coli: 6-9.5 (pH 6: about 35% of maximal activity, pH 9.5: about 40% of maximal activity) [Stevens 1976]
Temperature optimum in Escherichia coli: 45 °C [Hu 2016]
Thermal stability in Escherichia coli: 61.4 °C (melting temperature) [Hu 2016]
Stability in Escherichia coli: stable in presence of 1 mM 2-mercaptoethanol or EDTA [Stevens 1976]
Cloning in Escherichia coli: expression in Bacillus subtilis [Hu 2016]
Purification in Escherichia coli: partial [Stevens 1976]
Application in Escherichia coli: synthesis (expression in Bacillus subtilis leads to secretion of enzyme. Under optimum conditions, production of D-mannose using crude enzyme reaches about 150 g/l with approximately 25% turnover yield) [Hu 2016]
Names used in Escherichia coli: yihS [Hu 2016]

Protein in Agrobacterium tumefaciens: studied in [Hirose 2001, Liu 2011]
Natural substrates and products in Agrobacterium tumefaciens: D-fructose -> D-mannose (the conversion of 25% D-fructose is 29.4% after 2h) [Liu 2011]
Substrates and products in Agrobacterium tumefaciens: D-Lyxose -> ? [Hirose 2001]; D-Mannose -> D-Fructose [Hirose 2001]
Inhibitors (-) in Agrobacterium tumefaciens: Al3+ (2 mM, complete loss of activity) [Hirose 2001]; Co2+ (2 mM, partial loss of activity) [Hirose 2001]; Cu2+ (2 mM, complete loss of activity) [Hirose 2001]; D-mannitol (50 mM, slight inhibition) [Hirose 2001]; Fe2+ (2 mM, complete loss of activity) [Hirose 2001]; Fe3+ (2 mM, complete loss of activity) [Hirose 2001]; Hg2+ (2 mM, complete loss of activity) [Hirose 2001]; N-bromosuccinimide (partial inhibition at 0.1 mM, complete inhibition at 1 mM) [Hirose 2001]; Ni2+ (2 mM, partial loss of activity) [Hirose 2001]; PCMB (partial inhibition at 0.1 mM, complete inhibition at 1 mM) [Hirose 2001]; phenylmethylsulfonyl fluoride (partial inhibition at 0.1 mM, complete inhibition at 1 mM) [Hirose 2001]; Zn2+ (2 mM, complete loss of activity) [Hirose 2001]
KM in Agrobacterium tumefaciens: 20 mM for D-mannose (pH 7.5, 35°C) [Hirose 2001]
Specific activity in Agrobacterium tumefaciens: 231 µmol/min/mg [Hirose 2001]
Subunits in Agrobacterium tumefaciens: dimer (2 * 44000, SDS-PAGE) [Hirose 2001]
Molecular weight in Agrobacterium tumefaciens: 44000 Da (2 * 44000, SDS-PAGE) [Hirose 2001]; 90000 Da (gel filtration) [Hirose 2001]
pH optimum in Agrobacterium tumefaciens: 8 [Hirose 2001]; 7.5 [Liu 2011]
pH range in Agrobacterium tumefaciens: 6-10.5 (pH 6.0: about 65% of maximal activity, pH 10.5: about 50% of maximal activity) [Hirose 2001]
Temperature optimum in Agrobacterium tumefaciens: 60 °C [Hirose 2001]; 45 °C [Liu 2011]
Temperature range in Agrobacterium tumefaciens: 35-65 °C (35°C: about 55% of maximal activity, 65°C: about 10% of maximal activity, 70°C: about 20% of maximal activity) [Hirose 2001]
pI in Agrobacterium tumefaciens: 5.2 (isoelectric focusing) [Hirose 2001]
Thermal stability in Agrobacterium tumefaciens: 35 °C (pH 7.5, 10 min, stable below) [Hirose 2001]; 55 °C (pH 7.5, 10 min, about 10% loss of activity) [Hirose 2001]; 60 °C (pH 7.5, 10 min, about 40% loss of activity) [Hirose 2001]; 70 °C (pH 7.5, 10 min, complete loss of activity) [Hirose 2001]
Stability in Agrobacterium tumefaciens: no loss of activity after 24 h dialysis against 50 mM Tris-HCl buffer containing 1 mM EDTA [Hirose 2001]
Cloning in Agrobacterium tumefaciens: expressed in Escherichia coli BL21(DE3) cells [Liu 2011]
Names used in Agrobacterium tumefaciens: D-Mannose isomerase [Liu 2011]; Fmi [Liu 2011]

Protein in Thermosediminibacter oceani: Toce_1877 (D9RZ53) (cf. EC 5.3.1.15) [Yu 2016]
Substrates and products in Thermosediminibacter oceani: D-fructose <=> D-mannose [Yu 2016]; D-Lyxose <=> D-Xylulose (reaction of EC 5.3.1.15) [Yu 2016]
Metals and ions in Thermosediminibacter oceani: Co2+ (1 mM, 9.1fold activation) [Yu 2016]; Fe2+ (1 mM, 2.1fold activation) [Yu 2016]; Mn2+ (1 mM, 12.5fold activation) [Yu 2016]; Ni2+ (1 mM, 11.8fold activation) [Yu 2016]
Inhibitors (-) in Thermosediminibacter oceani: Ba2+ (1 mM, 64% residual activity) [Yu 2016]; Cu2+ (1 mM, 16% residual activity) [Yu 2016]; Zn2+ (1 mM, 13% residual activity) [Yu 2016]
KM in Thermosediminibacter oceani: 15.5 mM for D-Lyxose (pH 6.5, 65°C) [Yu 2016]; 27.3 mM for D-fructose (pH 6.5, 65°C) [Yu 2016]; 32.8 mM for D-mannose (pH 6.5, 65°C) [Yu 2016]
kcat in Thermosediminibacter oceani: 17.2 s-1 for D-fructose (pH 6.5, 65°C) [Yu 2016]; 51.8 s-1 for D-Lyxose (pH 6.5, 65°C) [Yu 2016]; 94.8 s-1 for D-mannose (pH 6.5, 65°C) [Yu 2016]
kcat/KM in Thermosediminibacter oceani: 0.63 mM-1 s-1 for D-fructose (pH 6.5, 65°C) [Yu 2016]; 2.88 mM-1 s-1 for D-mannose (pH 6.5, 65°C) [Yu 2016]; 3.35 mM-1 s-1 for D-Lyxose (pH 6.5, 65°C) [Yu 2016]
Subunits in Thermosediminibacter oceani: dimer (2 * 22000, SDS-PAGE) [Yu 2016]
Molecular weight in Thermosediminibacter oceani: 44000 Da (gel filtration) [Yu 2016]
pH optimum in Thermosediminibacter oceani: 6.5 [Yu 2016]
pH range in Thermosediminibacter oceani: 5-8 (more than 50% of maximum activity) [Yu 2016]
Temperature optimum in Thermosediminibacter oceani: 65 °C [Yu 2016]
Thermal stability in Thermosediminibacter oceani: 70 °C (half-life 5.64 h) [Yu 2016]; 80 °C (half-life 0.77 h) [Yu 2016]; 85 °C (half-life 0.2 h) [Yu 2016]
Application in Thermosediminibacter oceani: synthesis (under optimum conditions, 101.6 g/l D-mannose is produced from 400 g/l D-fructose after reaction for 9 h, giving a conversion yield of 25.4%) [Yu 2016]

Protein in Pelomonas saccharophila: mutant strain capable of growing with sucrose or fructose as carbon source [Noltmann 1972]; studied in [Palleroni 1955]
Substrates and products in Pelomonas saccharophila: D-Lyxose -> D-Xylulose [Noltmann 1972, Palleroni 1955]; D-Mannose -> D-Fructose [Noltmann 1972, Palleroni 1955]; D-Rhamnose -> D-Rhamnulose [Palleroni 1955]
Activators (+) in Pelomonas saccharophila: Chelating agents (activation) [Palleroni 1955]; sulfhydryl compounds (activation) [Palleroni 1955]
Inhibitors (-) in Pelomonas saccharophila: glucose (slight) [Palleroni 1955]; Hg2+ [Palleroni 1955]; K3Fe(CN)6 [Palleroni 1955]; Ni2+ [Palleroni 1955]; PCMB (reversal by glutathione) [Palleroni 1955]; Zn2+ [Palleroni 1955]
pH optimum in Pelomonas saccharophila: 7.5 [Noltmann 1972, Palleroni 1955]
pH range in Pelomonas saccharophila: 6.9-8.6 (about 75% of maximal activity at pH 6.9 and 8.6) [Palleroni 1955]
Purification in Pelomonas saccharophila: partial [Palleroni 1955]

Protein in Mycolicibacterium smegmatis: studied in [Noltmann 1972, Hey-Ferguson 1970]
Substrates and products in Mycolicibacterium smegmatis: D-Lyxose -> D-Xylulose [Noltmann 1972, Hey-Ferguson 1970]; D-Mannose -> D-Fructose [Noltmann 1972]; D-Mannose -> D-Fructose (r) [Hey-Ferguson 1970]
Inhibitors (-) in Mycolicibacterium smegmatis: glucuronic acid [Hey-Ferguson 1970]
KM in Mycolicibacterium smegmatis: 7 mM for D-mannose [Noltmann 1972, Hey-Ferguson 1970]
Specific activity in Mycolicibacterium smegmatis: 2.25 µmol/min/mg [Hey-Ferguson 1970]
Source tissue in Mycolicibacterium smegmatis: culture condition:fructose-grown cell (30% of the activity compared to mannose-grown cells) [Hey-Ferguson 1970]; culture condition:mannose-grown cell (greatest enzyme activity) [Hey-Ferguson 1970]
pH optimum in Mycolicibacterium smegmatis: 7.5 [Noltmann 1972]; 7.5 (mannose isomerization) [Hey-Ferguson 1970]

Protein in Pseudomonas savastanoi pv. phaseolicola: studied in [Sauerstein 1988]
Natural substrates and products in Pseudomonas savastanoi pv. phaseolicola: D-Mannose -> ? (constitutive enzyme. Since the enzymes mannokinase and phosphomannose isomerase cannot be detected, the isomerase and an inducible fructokinase must have a function in the metabolism of mannose by this bacterium) [Sauerstein 1988]
Substrates and products in Pseudomonas savastanoi pv. phaseolicola: D-Mannose -> D-Fructose [Sauerstein 1988]
Metals and ions in Pseudomonas savastanoi pv. phaseolicola: Fe2+ (stimulates) [Sauerstein 1988]; Mg2+ (stimulates) [Sauerstein 1988]; Mn2+ (stimulates) [Sauerstein 1988]
Inhibitors (-) in Pseudomonas savastanoi pv. phaseolicola: Cu2+ [Sauerstein 1988]; Zn2+ [Sauerstein 1988]
KM in Pseudomonas savastanoi pv. phaseolicola: 20 mM for D-mannose [Sauerstein 1988]

Protein in Pseudomonas sp.: studied in [Takasaki 1993]
Substrates and products in Pseudomonas sp.: D-Lyxose -> D-Xylulose [Takasaki 1993]; D-Mannose -> D-Fructose [Takasaki 1993]
pH range in Pseudomonas sp.: 8-8.5 [Takasaki 1993]
Temperature optimum in Pseudomonas sp.: 60 °C [Takasaki 1993]
Temperature range in Pseudomonas sp.: 40-68 °C (40°C: about 45% of maximal activity, 68°C: about 25% of maximal activity) [Takasaki 1993]
Thermal stability in Pseudomonas sp.: 50 °C (pH 7.0, 10 min, stable) [Takasaki 1993]; 60 °C (pH 7.0, 10 min, about 50% loss of activity) [Takasaki 1993]; 75 °C (pH 7.0, 10 min, about 80% loss of activity) [Takasaki 1993]

Protein in Lentzea aerocolonigenes: studied in [Noltmann 1972]
Substrates and products in Lentzea aerocolonigenes: D-Mannose -> D-Fructose [Noltmann 1972]
KM in Lentzea aerocolonigenes: 1.4 mM for D-mannose [Noltmann 1972]; 2.1 mM for D-fructose [Noltmann 1972]; 12 mM for D-mannose [Noltmann 1972]
pH optimum in Lentzea aerocolonigenes: 7.7 [Noltmann 1972]

Protein in Burkholderia cepacia: studied in [Allenza 1990]
Substrates and products in Burkholderia cepacia: D-Mannose -> D-Fructose [Allenza 1990]
pH optimum in Burkholderia cepacia: 5-8 (immobilized enzyme) [Allenza 1990]
Thermal stability in Burkholderia cepacia: 40 °C (immobilized enzyme loses 46% of its activity after 4 d, soluble enzyme loses 45% of its activity after 4 d) [Allenza 1990]
Application in Burkholderia cepacia: synthesis (potential use of immobilized enzyme in a process for the production of fructose syrups containing a higher proportion of fructose) [Allenza 1990]

Protein in Acidovorax avenae: studied in [Noltmann 1972, Stevens 1976]
Substrates and products in Acidovorax avenae: D-Mannose -> D-Fructose [Noltmann 1972, Stevens 1976]
Inhibitors (-) in Acidovorax avenae: D-arabinose [Noltmann 1972]; L-fucose [Noltmann 1972]

Protein in Agrobacterium tumefaciens M-1: studied in [Hirose 2001]
Substrates and products in Agrobacterium tumefaciens M-1: D-Lyxose -> ? [Hirose 2001]; D-Mannose -> D-Fructose [Hirose 2001]

Protein in Thermosediminibacter oceani DSM 16646: Toce_1877 (D9RZ53) (cf. EC 5.3.1.15) [Yu 2016]
Substrates and products in Thermosediminibacter oceani DSM 16646: D-fructose <=> D-mannose [Yu 2016]; D-Lyxose <=> D-Xylulose (reaction of EC 5.3.1.15) [Yu 2016]

Protein in Acidovorax avenae S-48: studied in [Noltmann 1972, Stevens 1976]
Substrates and products in Acidovorax avenae S-48: D-Mannose -> D-Fructose [Noltmann 1972, Stevens 1976]

Protein in Saccharothrix sp. CMU-K747: studied in [Siangsuepchart 2015]
Application in Saccharothrix sp. CMU-K747: synthesis (optimization of fermentation medium for producing intracellular D-mannose isomerase. The optimized medium containing 1.3% w/v D-mannose, and 0.055 % soybean meal results in 1.32fold enhanced D-mannose production of 1.638 Units/ml) [Siangsuepchart 2015]

Substrates and products in Thermosediminibacter oceani DSM 1664: D-fructose <=> D-mannose [Yu 2016]; D-Lyxose <=> D-Xylulose (reaction of EC 5.3.1.15) [Yu 2016]

References:
[Noltmann 1972] Noltmann, E.A. Aldose-ketose isomerases (1972), The Enzymes, 3rd Ed. (Boyer, P. D. , ed. ), 6, 271-354.
[Palleroni 1955] Palleroni, N.J.; Doudoroff, M. Mannose isomerase of Pseudomonas saccharophila (1955), J. Biol. Chem., 218, 535-548.
[Hey-Ferguson 1970] Hey-Ferguson, A.; Elbein, A.D. Purification of a D-mannose isomerase from Mycobacterium smegmatis (1970), J. Bacteriol., 101, 777-780.
[Stevens 1976] Stevens, F.J.; Wu, T.T. Growth on D-lyxose of a mutant strain of Escherichia coli K12 using a novel isomerase and enzymes related to D-xylose metabolism (1976), J. Gen. Microbiol., 97, 257-265.
[Stevens 1981] Stevens, F.J.; Stevens, P.W.; Hovis, J.G.; Wu, T.T. Some properties of D-mannose isomerase from Escherichia coli K12 (1981), J. Gen. Microbiol., 124, 219-223.
[Allenza 1990] Allenza, P.; Morrell, M.J.; Detroy, R.W. Conversion of mannose to fructose by immobilized mannose isomerase from Pseudomonas cepacia (1990), Appl. Biochem. Biotechnol., 24-25, 171-182.
[Sauerstein 1988] Sauerstein, J.; Ramm, M.; Schubert, K.; Reuter, G. Nachweis einer direkten Isomerisierung von Mannose zu Fructose und ihre Bedeutung fur den Mannosestoffwechsel von Pseudomonas syringae pv. phaseolicola (1988), J. Basic Microbiol., 28, 673-679.
[Takasaki 1993] Takasaki, Y.; Hinoki, K.; Kataoka, Y.; Fukuyama, S.; Nishimura, N.; Hayashi, S.; Imada, K. Enzymatic production of D-mannose from D-fructose by mannose isomerase (1993), J. Ferment. Bioeng., 76, 237-239.
[Hirose 2001] Hirose, J.; Maeda, K.; Yokoi, H.; Takasaki, Y. Purification and characterization of mannose isomerase from Agrobacterium radiobacter M-1 (2001), Biosci. Biotechnol. Biochem., 65, 658-661.
[Liu 2011] Liu, Q.; Li, Q.; Yuan, Q.; Feng, W. Expression of D-mannose isomerase in E. coli and a study of its catalytic activity (2011), J. Beijing Univ. Chem. Technol., 38, 101-104.
[Siangsuepchart 2015] Siangsuepchart, A.; Lumyong, S. Statistical optimization for the production of D-mannose isomerase by Saccharothrix sp. CMU-K747 using response surface methodology (2015), Chiang Mai J. Sci., 42, 52-62 .
[Hu 2016] Hu, X.; Zhang, P.; Miao, M.; Zhang, T.; Jiang, B. Development of a recombinant D-mannose isomerase and its characterizations for D-mannose synthesis (2016), Int. J. Biol. Macromol., 89, 328-335 .
[Yu 2016] Yu, L.; Zhang, W.; Zhang, T.; Jiang, B.; Mu, W. Efficient biotransformation of D-fructose to D-mannose by a thermostable D-lyxose isomerase from Thermosediminibacter oceani (2016), Process Biochem., 51, 2026-2033 .